Pathway figure: Involvement of cellular miRNAs in the signaling pathway of the immune response in sepsis
Paper: Cellular and viral microRNAs in sepsis: mechanisms of action and clinical applications. Dana Elena Giza, et al. Cell Death Differ. 2016 Dec;23(12):1906-1918. PMC5136497, Figure 3
Candidate Homo sapiens genes, from OCR of the figure and alias matching: TLR8, TLR7, TLR4, IRAK4, IRAK1, TRAF6, TRAF3, TAB2, TAB1, IRF5, IRF1, IRF7, IL1A, MT-CO2, MYD88

Caption: Involvement of cellular miRNAs in the signaling pathway of the immune response in sepsis. Cellular immune miRNAs target important components of the NF-κB signaling pathway at different levels regulating the inflammatory response in the pathogenesis of sepsis. Lower part of the figure illustrates the pathophysiological events in sepsis that lead to tissue injury and subsequent multiple organs failure
